Phosphate metabolism

Organism: Bacillus subtilis 168
Source: SubtiWiki functional category

Genes and their functions:
- glpQ (BSU_02130): glycerol-3-phosphate utilization, degradation of wall teichoic acid during phosphate starvation
   product: glycerolphosphate diester phosphodiesterase
   EC: 3.1.4.46
   reaction: exohydrolytic activity on wall teichoic acid, acts in concert with phoD [PMID 27780866]; removes glycerolphosphates from the free end of the unsubstituted wall teichoic acid up to the peptidoglycan linker [PMID 32047114]; sn-glycero-3-phosphoester + H2O => alcohol + H+ + sn-glycerol 3-phosphate (according to UniProt)
   localization: extracellular (signal peptide) [PMID 18957862]
- phoA (BSU_09410): aquisition of phosphate upon phosphate starvation
   product: alkaline phosphatase A
   EC: 3.1.3.1
   reaction: phosphate monoester + H2O => alcohol + phosphate (according to UniProt)
   localization: extracellular (signal peptide) [PMID 18957862]
- phoB (BSU_05740): aquisition of phosphate upon phosphate starvation, ether lipid synthesis
   product: alkaline phosphatase III, heptaprenylglyceryl phosphate processing phosphatase
   EC: 3.1.3.1
   reaction: phosphate monoester + H2O => alcohol + phosphate (according to UniProt)
   modification: phosphorylated on ser/ thr/ tyr [PMID 16493705]
   localization: extracellular (signal peptide) [PMID 18957862]
- phoD (BSU_02620): aquisition of phosphate upon phosphoate starvation, degradation of wall teichoic acid during phosphate starvation
   product: phosphodiesterase/alkaline phosphatase
   EC: 3.1.3.1
   reaction: endohydrolytic activity on wall teichoic acid, acts in concert with glpQ [PMID 27780866]; phosphate monoester + H2O => alcohol + phosphate (according to UniProt)
   cofactors: one Fe3+ and two Ca2+ [PMID 25217636]
   localization: extracellular (signal peptide) [PMID 18957862], secreted by the tatAD-tatCD complex  [PMID 19395490]
- phoP (BSU_29110): regulation of phosphate metabolism (phoA, phoB, phoD, resABCDE, tagA-tagB, tagDEF, tuaA-H)
   product: two-component response regulator (OmpR family)
   effectors: phosphorylation stimulates DNA-binding activity
   modification: phosphorylation by phoR under conditions of phosphate limitation (stimulates DNA-binding activity)
   localization: cytoplasm (according to UniProt)
- phoR (BSU_29100): regulation of phosphate metabolism
   product: two-component sensor kinase
   reaction: autophosphorylation, phosphorylation of phoP; ATP + protein L-histidine => ADP + protein N-phospho-L-histidine (according to UniProt)
   effectors: activity is inhibited by binding of an intermediate of wall teichoic acid biosynthesis (lipid V composed of poly(glycerol phosphate) to the intracellular PAS domain of phoR [PMID 25315493]; the kinase activity is activated by an intermediate in the WTA biosynthetic pathway (product of tagA or tagB) [PMID 29644746]
   modification: autophosphorylation on a His residue in response to the the availability of an intermediate of wall teichoic acid bioynthesis, autophosphorylation is prevented by binding of this intermediate to the intracellular PAS domain of phoR [PMID 25315493]
   localization: cell membrane (according to UniProt)
- phy (BSU_19800): utilization of inositol hexakisphosphate (phytate)
   product: 3-phytase
   EC: 3.1.3.8
   reaction: 1D-myo-inositol hexakisphosphate + H2O => 1D-myo-inositol 1,2,4,5,6-pentakisphosphate + phosphate (according to UniProt)
   localization: extracellular (signal peptide) [PMID 18957862]
- pit (BSU_12840): phosphate uptake
   product: low-affinity inorganic phosphate transporter, proton symporter
   localization: membrane associated [PMID 18763711]
- ppaC (BSU_40550): recovery of phosphate ions from pyrophosphate
   product: inorganic pyrophosphatase
   EC: 3.6.1.1
   reaction: diphosphate + H2O => H+ + 2 phosphate (according to UniProt)
   cofactors: Mn2+ [PMID 17095506]
   modification: S-cysteinylation after diamide stress (C158) [PMID 17611193]; Cys158 is S-bacillithiolated by NaOCl stress in B. subtilis and other Bacillus species [PMID 21749987] [PMID 21749987]
   localization: cytoplasm (according to Swiss-Prot)
   essential: yes
- pstA (BSU_24970): high-affinity phosphate uptake
   product: phosphate ABC transporter (permease)
   localization: membrane protein [PMID 10092453]
- pstBA (BSU_24960): high-affinity phosphate uptake
   product: phosphate ABC transporter (ATP-binding protein)
   EC: 3.6.3.27
   reaction: ATP + H2O + phosphate => ADP + H+ + 2 phosphate (according to UniProt)
   localization: cell membrane (according to UniProt)
- pstBB (BSU_24950): high-affinity phosphate uptake
   product: phosphate ABC transporter (ATP-binding protein)
   EC: 3.6.3.27
   reaction: ATP + H2O + phosphate => ADP + H+ + 2 phosphate (according to UniProt)
- pstC (BSU_24980): high-affinity phosphate uptake
   product: phosphate ABC transporter (permease)
   localization: membrane protein [PMID 10092453]
- pstS (BSU_24990): high-affinity phosphate uptake
   product: phosphate ABC transporter (binding protein)
   modification: phosphorylated on ser/ thr/ tyr [PMID 16493705]
   localization: cell membrane (according to UniProt); extracellular (signal peptide) [PMID 18957862]
- sapB (BSU_06650): unknown
   localization: cell membrane (according to UniProt)
- tatAD (BSU_02630): TAT protein secretion
   product: component of the twin-arginine translocation pathway
   reaction: translocation of phoD [PMID 19395490]
   localization: membrane (according to Swiss-Prot), forms foci at the division sites and cell poles, localization requires interaction with tatCD or tatCY [PMID 19395490]
- tatCD (BSU_02640): TAT protein secretion
   product: component of the twin-arginine translocation pathway
   reaction: translocation of phoD [PMID 19395490]
   localization: cell membrane [PMID 19616508]
- yhcR (BSU_09190): utilization of nucleic acids in biofilms
   product: extracellular non-specific nuclease, DNase
   reaction: degradation of extracellular DNA in biofilms to obtain phosphate ions [PMID 39375363]
   cofactors: Ca(2+) [PMID 39375363]
   localization: extracellular (signal peptide) [PMID 18957862], attached to the cell wall by sorties yhcR [PMID 21800427]
- yqeW (BSU_25420): phosphate uptake
   product: putative phosphate transporter
   localization: cell membrane (according to UniProt)
- yurI (BSU_32540): extracellular RNA degradation
   product: extracellular RNase Bsn
   localization: extracellular (signal peptide) [PMID 18957862]

Parent categories: Metabolism > Additional metabolic pathways
